Dual Mode of Action of Acetylcholine on Cytosolic Calcium Oscillations in Pancreatic Beta and Acinar Cells In Situ
Dual Mode of Action of Acetylcholine on Cytosolic Calcium Oscillations in Pancreatic Beta and Acinar Cells In Situ. Nastja Sluga, et al. Cells. 2021 Jul;10(7):1580. PMC8305080, F1

Muscarinic activation with ACh and the IP3signaling pathway in beta cells and acinar cells. (a) Acinar and beta cells express muscarinic receptors (MXRs), activation of which results in IP3 and DAG production. IP3 specifically binds to IP3R on the ER and triggers Ca2+ mobilization, leading to an oscillatory rise in [Ca2+]c. Additionally, RYR receptors can be activated. L-type VDCCs play a role in Ca2+ refilling of the ER. (b) Color-coded time courses for beta (light brown) and acinar cells (blue) simultaneously stimulated with 8 mM glucose in combination with a physiological (50 nM, top traces) or a supraphysiological (25 µM, bottom traces) ACh concentration. The activation onsets after the cells were stimulated for the acinar cells (red) and the beta cells (green) are indicated with the vertical dashed lines. Legend: MxR = muscarinic receptor, ACh = acetylcholine, DAG = diacylglycerol, IP3 = 1,4,5-inositol trisphosphate, IP3R = inositol (1,4,5) trisphosphate receptor, RYR = ryanodine receptors. Created with [].
